Candidate Homo sapiens genes, from OCR of the figure and alias matching: HSP90AA1, HSP90B1, TRAP1, HSP90AB1, AR, KLK3, PLAG1, PROS1, NPEPPS, PSAT1

Caption: AR signaling pathway and the possible effect of soy isoflavones. Several possible mechanisms have been proposed to explain the mechanism by which isoflavone activity affects AR. Possible mechanism include the transcriptional regulation of AR, the induction of AR degradation by the proteasomal pathway and the inhibition of ligand-AR complex translocation to the nucleus, leading to the possible inhibition of nuclear AR binding to ARE and thereby triggering an effect on the transcription of androgen-dependent genes (e.g., PSA). Indirect effects of isoflavones on AR may also be mediated by affecting the synthesis of testosterone, its conversion to DHT and the sequestration of DHT from binding AR, thereby reducing prostate cancer risk. ↑ indicates induction; ⊥ indicates inhibition. AR, androgen receptor; ARE, androgen response element; DHT, dihydrotestosterone; Hsp90, heat-shock protein 90; PSA, prostatic-specific antigen; ub, ubiquitin; T, testosterone.
Paper: Androgen receptor and soy isoflavones in prostate cancer. Monika Kmetová Sivoňová, et al. Mol Clin Oncol. 2019 Feb;10(2):191-204. PMC6327222, F3
Pathway figure: AR signaling pathway and the possible effect of soy isoflavones
